Pathway figure: ANO1 participates in various signaling pathways
Paper: ANO1: central role and clinical significance in non-neoplastic and neoplastic diseases. Yanghao Hu, et al. Front Immunol. 2025;16(NA). PMC12067801, F4
Text mining of the figure suggests these Homo sapiens genes: ANO1, EGFR, MTOR

Caption: ANO1 participates in various signaling pathways. ANO1 directly or indirectly interacts with EGFR, promoting EGFR phosphorylation and activating the MAPK/ERK, PI3K/Akt, and JAK/STAT signaling pathways. Additionally, GPCRs interacts with IP3, leading to the release of Ca2+ from the endoplasmic reticulum. This increases intracellular calcium levels, activating CaMKII, which subsequently activates the aforementioned signaling pathways. In head and neck cancer, ANO1 activation is associated with the MAPK/ERK signaling pathway. In gliomas, ANO1 activates the NFκB signaling pathway. Furthermore, ANO1 interacts with the TNF-α and TGF-β signaling pathways, which are closely linked to tumor proliferation, invasion, metastasis, and poor prognosis
